halofuginone
Rattus norvegicus, Comparative Toxicogenomics Database, MeSH C010176

Halofuginone results in increased expression of mRNA:
- Acp5, Acsm2, Adh4, Akap12, Anxa4, Aoc1, Aqp8, B4galt6, Bgn, Ccn2, Cd200, Cd24, Cd44, Cd55, Cdh17, Ckb, Clip2, Col1a1, Cp, Cpa3, Csnk1d, Cygb, Dbn1, Dkk3, Ednrb, Ehd3, Eln, Emp1, Ephx1, F2r, Fbln5, Fbn1, Fcer1a, Fgfr3, Fstl1, Fxyd6, Gatm, Gng11, Gpx3, Gyg1, Hdgfl2, Hk1, Ifitm2, Igfbp3, Il13ra2, Klrg1, Lgals1, Lgals3bp, Lox, Lrat, Ltbp1, Marcks, Nfe2l2, Nlgn1, Nrp1, Pcolce, Pdgfra, Pik3r2, Pkm, Plcb4, Pmp22, Ppt1, Prelp, Prim1, Prlr, Prom1, Ptgfrn, Ptk2b, Reg3b, Reg3g, Rgcc, Scd, Scpep1, Selenow, Smad7, Sparc, Sparcl1, St3gal2, Steap3, Tagln, Tagln3, Tcf4, Tgfb3, Tgm2, Timp2, Tyro3, Wnt5a (PMID 17180598)
- Mmp13, Mmp3 (PMID 16489207)
- Igfbp1 (PMID 14739098)

Halofuginone results in decreased expression of mRNA:
- Aacs, Abcg5, Abcg8, Anp32a, Bhlhe40, C4b, Chrnd, Cpq, Gde1, Got1, Hrk, Hsd17b1, Hspa4, Igfbp1, Itga7, Glyatl2, Lin7a, Mlxipl, Ms4a2, Nupr1, Pax8, Pcsk6, Plpp3, Por, Ptprd, Scn1b, Slc13a3, Sry, Tsc22d3, Usp2, Vsnl1 (PMID 17180598)
- Col1a1, Mmp2 (PMID 16489207)

Halofuginone results in increased expression of protein:
- Mmp13, Mmp3 (PMID 16489207)
- Igfbp1 (PMID 14739098)

Halofuginone results in increased activity of protein:
- Acp5 (PMID 17180598)

Halofuginone affects the localization of protein:
- Rela (PMID 16489207)

Interactions in context:
- halofuginone inhibits the reaction [Thioacetamide results in increased expression of ACTA2 protein] (PMID 11172339, 12175628, 14739098)
- halofuginone inhibits the reaction [Thioacetamide results in increased expression of COL1A1 mRNA] (PMID 11172339, 12175628)
- halofuginone inhibits the reaction [Thioacetamide results in increased expression of COL1A1 protein] (PMID 12175628, 14739098, 17180598)
- halofuginone inhibits the reaction [Thioacetamide results in increased expression of CYGB mRNA] (PMID 17180598)
- halofuginone inhibits the reaction [Thioacetamide results in increased expression of CYGB protein] (PMID 17180598)
- halofuginone inhibits the reaction [Thioacetamide results in increased expression of FBN1 protein] (PMID 17180598)
- halofuginone inhibits the reaction [Thioacetamide results in decreased expression of IGFBP1 mRNA] (PMID 14739098)
- halofuginone inhibits the reaction [Thioacetamide results in increased expression of IGFBP3 mRNA] (PMID 14739098)
- benzyloxycarbonylleucyl-leucyl-leucine aldehyde inhibits the reaction [halofuginone results in increased expression of MMP13 mRNA] (PMID 16489207)
- halofuginone promotes the reaction [Thioacetamide results in increased expression of MMP13 mRNA] (PMID 16489207)
- SB 203580 inhibits the reaction [halofuginone results in increased expression of MMP13 mRNA] (PMID 16489207)
- halofuginone promotes the reaction [Thioacetamide results in increased expression of MMP3 mRNA] (PMID 16489207)
- benzyloxycarbonylleucyl-leucyl-leucine aldehyde inhibits the reaction [halofuginone affects the localization of RELA protein] (PMID 16489207)
- halofuginone inhibits the reaction [Thioacetamide results in increased expression of SPP1 mRNA] (PMID 17180598)
- halofuginone inhibits the reaction [Thioacetamide results in increased expression of TIMP1 mRNA] (PMID 16489207)
- halofuginone inhibits the reaction [Thioacetamide results in increased expression of TIMP2 protein] (PMID 11172339, 12175628, 14739098)
